Pou2f2 (MGI:MGI:101897)
Organism: Mus musculus
Type: Gene Ontology causal activity model

Annotated activities:
- Pou2f2 has DNA binding [PMID 14978099]
- Pou2f2 has DNA-binding transcription factor activity [PMID 11937630]
- Pou2f2 acts causally upstream of or within immunoglobulin production involved in immunoglobulin-mediated immune response (occurs in spleen; occurs in mature B cell) [PMID 8096198]
- Pou2f2 acts causally upstream of or within regulation of DNA-templated transcription [PMID 14978099]
- Pou2f2 acts causally upstream of or within cell maturation [PMID 14978099]
- Pou2f2 acts causally upstream of or within mature B cell differentiation (occurs in spleen; results in acquisition of features of mature B cell) [PMID 8096198]
- Pou2f2 acts causally upstream of or within immunoglobulin production [PMID 14978099]
- Pou2f2 acts causally upstream of or within positive regulation of DNA-templated transcription [PMID 11937630]
- Pou2f2 has protein domain specific binding; input Hmgb2 [PMID 7720710]
- Pou2f2 has sequence-specific DNA binding [PMID 17141158]
Other statements:
- Pou2f2 (located in nucleus) [PMID 11937630]